Candidate Homo sapiens genes, from OCR of the figure and alias matching: GPC2, GPC3, GPC4, GPC5, GPC6, BAD

Caption: Nested selective processes drive the long-term evolutionary success of a tumor. The example illustrated here depicts the progression toward a malignant tumor (keeping in mind that this is not the only potential pathway as explained in the text). (a) The initial phases of tumorigenesis are influenced by Darwinian processes acting on individual cells and cell groups. (b) These processes continuously create diverse GPCs within the tumor. (c) The emergence of these variable GPCs leads to a second dynamic focused on selection for function, where tumor growth is promoted when the tumor’s emergent properties align with the current microenvironment, influenced by the GPC. Understanding these evolutionary dynamics and the underlying mechanisms is crucial for a comprehensive grasp of tumorigenesis. Adapted from [3]
Paper: Leveraging selection for function in tumor evolution: System-level cancer therapies. Frédéric Thomas, et al. Evol Med Public Health. 2025;13(1). PMC12448390, F1
Pathway figure: Nested selective processes drive the long-term evolutionary success of a tumor
